(+)-secoisolariciresinol diglucoside biosynthesis (MetaCyc pathway; reactions matched in BKMS-react)

-  (EC 2.4.1): UDP-alpha-D-glucose + (+)-secoisolariciresinol = (+)-secoisolariciresinol monoglucoside + UDP + H+
   note: natural substrates
   ids: MetaCyc RXN-15442
-  (EC 2.4.1): UDP-alpha-D-glucose + (+)-secoisolariciresinol monoglucoside = (+)-secoisolariciresinol diglucoside + UDP + H+
   note: natural substrates
   ids: MetaCyc RXN-15443
Gene names in square brackets are Swiss-Prot proteins with that EC number.